2-deoxy-D-ribose 1-phosphate degradation in Bacillus anthracis

Class: Carbohydrate degradation

Sub-pathway: D-glyceraldehyde 3-phosphate and acetaldehyde from 2-deoxy-alpha-D-ribose 1-phosphate
Step 1 of 2: Phosphopentomutase, gene deoB (BA_4309), UniProt Q81ME0, EC 5.4.2.7
  2-deoxy-alpha-D-ribose 1-phosphate = 2-deoxy-D-ribose 5-phosphate [RHEA:27658]
  alpha-D-ribose 1-phosphate = D-ribose 5-phosphate [RHEA:18793]
  Cofactors: Mn(2+)
  Location: Cytoplasm
  Evidence for the pathway: by sequence model
Step 2 of 2: Deoxyribose-phosphate aldolase, gene deoC (BA_1892), UniProt Q81RZ3, EC 4.1.2.4
  2-deoxy-D-ribose 5-phosphate = D-glyceraldehyde 3-phosphate + acetaldehyde [RHEA:12821]
  Location: Cytoplasm
  Function: Catalyzes a reversible aldol reaction between acetaldehyde and D-glyceraldehyde 3-phosphate to generate 2-deoxy-D-ribose 5-phosphate.
  Evidence for the pathway: by sequence model
